Pathway: UMP biosynthesis via de novo pathway
Organism: Sordaria macrospora (strain ATCC MYA-333 / DSM 997 / K(L3346) / K-hell)

Class: Pyrimidine metabolism

Sub-pathway: UMP from orotate
Step 1 of 2: Orotate phosphoribosyltransferase, gene URA5, UniProt P18904, EC 2.4.2.10
  orotidine 5'-phosphate + diphosphate = orotate + 5-phospho-alpha-D-ribose 1-diphosphate [RHEA:10380]
  Function: Catalyzes the transfer of a ribosyl phosphate group from 5-phosphoribose 1-diphosphate to orotate, leading to the formation of orotidine monophosphate (OMP).
Step 2 of 2: Orotidine 5'-phosphate decarboxylase, gene URA3, UniProt P78748, EC 4.1.1.23
  orotidine 5'-phosphate + H(+) = UMP + CO2 [RHEA:11596]
